Reaction: L-Tryptophan + Glyoxylate <-> Glycine + Indolepyruvate (SABIO-RK)

Homo sapiens: kynurenine---oxoglutarate transaminase (EC 2.6.1.7), AADAT (Q8N5Z0). Source: Substrate specificity and structure of human aminoadipate aminotransferase/kynurenine aminotransferase II (PMID 18620547).
  Glyoxylate + L-Tryptophan => Glycine + Indolepyruvate; cofactor Pyridoxal phosphate; rate law Michaelis-Menten; recombinant; pH 7.4, 37 °C; kcat 4.233 ± 0.1433 s^-1, concentration(unknown compound) 0.04 mg/ml, Km(L-Tryptophan) 0.0043 ± 0.0004 M, concentration(Glyoxylate) 0.03 M, concentration(L-Tryptophan) 0.00047 to 0.03 M, kcat/Km(L-Tryptophan) 978.3 M^-1 s^-1, concentration(Pyridoxal phosphate) 4e-05 M